Possible Homo sapiens genes, matched automatically to the figure's text: CXCL14, CXCL3, CXCL1, CXCL2, IFNA6, IFNA7, CXCL8, CXCL12, IFNA1, CXCL10, IFNA4, IFNA5, IFNA2, CXCL9, IFNA8, CXCL6, CXCL13, IFNW1, IFNK, TNF, IFNB1, IFNA10, CXCL11, PF4, CXCL5, IFNA16, PPBP, IFNA21, IFNA13, IFNA14, IFNA17

Caption: Functional gene sets associated with innate immunity and inflammation are enriched in resting HD monocytes. GSEA identified biologically relevant gene sets that are enriched in resting HD monocytes. A network diagram of significant biological themes among the upregulated genes is shown, indicating number of genes (node size), statistical significance (darkest shading = lowest P-value) and gene content similarity via the Jaccard coefficient (edge thickness). Nodes with similar gene content cluster more closely due to an edge-weighted layout (modified for readability). An FDR cut-off of < 0.05 was used to determine gene set inclusion in the diagram, before the Jaccard coefficient was used to filter out gene sets with similar gene content. The diagram was rendered in Cytoscape 3.3.0.
Paper: RNA-Seq of Huntington’s disease patient myeloid cells reveals innate transcriptional dysregulation associated with proinflammatory pathway activation. James R. C. Miller, et al. Hum Mol Genet. 2016 Jul 15;25(14):2893-2904. PMC5181590, F2
Pathway figure: Functional gene sets associated with innate immunity and inflammation are enriched in resting HD monocytes
